MNXR204961: reaction in the MetaNetX namespace

Reaction: Glycyl-Aspartate [side 1] + H(+) [side 1] + ADP [side 1] + phosphate [side 1] = Glycyl-Aspartate [side 2] + ATP [side 1] + H2O [side 1]
Mass and charge balanced. Transport between compartments.
Compounds:
- Glycyl-Aspartate (MNXM1371300; chebi:193741), C6H10N2O5, charge 0, SMILES NCC(=O)NC(CC(=O)O)C(=O)O
- H(+) (MNXM1; mnx:PROTON), H, charge 1, SMILES [H+]
- ADP (MNXM40333; chebi:456216), C10H12N5O10P2, charge -3, SMILES NC1=NC=NC2=C1N=CN2[C@@H]1O[C@H](COP(=O)([O-])OP(=O)([O-])[O-])[C@@H](O)[C@H]1O
- phosphate (MNXM9; chebi:43474), HO4P, charge -2, SMILES [H]OP(=O)([O-])[O-]
- ATP (MNXM3; chebi:30616), C10H12N5O13P3, charge -4, SMILES NC1=NC=NC2=C1N=CN2[C@@H]1O[C@H](COP(=O)([O-])OP(=O)([O-])OP(=O)([O-])[O-])[C@@H](O)[C@H]1O
- H2O (WATER; mnx:WATER), H2O, charge 0, SMILES [H]O[H]

The same reaction in each source database:
- VMH GLYASPabc: Water [cytosol] + ATP [cytosol] + Glycyl-L-aspartate [extracellular] => h [cytosol] + ADP [cytosol] + hydrogenphosphate [cytosol] + Glycyl-L-aspartate [cytosol]
- VMH GLYASPabcpp: Water [cytosol] + ATP [cytosol] + Glycyl-L-aspartate [periplasm] => h [cytosol] + ADP [cytosol] + hydrogenphosphate [cytosol] + Glycyl-L-aspartate [cytosol]
